glutathione biosynthesis

Organism: Arabidopsis thaliana
Source: AraCyc 15.0

Identifier: GLUTATHIONESYN-PWY
Pathway class: Reductant Biosynthesis
Part of: γ-glutamyl cycle
Linked pathways: glutathione -> γ-glutamyl cycle (plant pathway) -> glutathione-peroxide redox reactions -> γ-glutamyl cycle -> glutathione degradation
Evidence: experimental
References: PMID 16665956, 15012285, 16668420, 12481075, 16594069, 11402187, 7937837, 15180996, 1112810, 8612643, 8914526, 15302873, 11997376, 11489184, 1530873

Summary:
General background: The tripeptide thiol glutathione (GSH; L-γ-glutamyl-L-cysteinylglycine) is ubiquitous in the vast majority of organisms. It is considered the most abundant low-molecular weight plant thiol reaching concentrations up to 2-3 mM in the cytoplasm [PMID 11489184]. In plants glutathione is linked to many processes, particularly to such involved in protection against a variety of environmental stresses [PMID 1530873]. 

Glutathione is an antioxidant that counteracts reactive oxygen species thus reducing oxidative stress. It is recognized as a major player in detoxifying xenobiotics [PMID 16665956] by forming less reactive or storage conjugates catalyzed by GHS S-transferases [PMID 15012285]. Glutathione has also been reported to detoxify air pollutants such as ozone and sulfur dioxide [PMID 16668420]. GHS is discussed as important storage form of reduced sulfur regulating inter-organ sulfur allocation and its biosynthesis seems to be coupled with the sulfate assimilation pathway (see sulfate reduction II (assimilatory)) [PMID 12481075]. 

Moreover, glutathione appears to act as signaling compound and its homeostasis is crucial for various pathways involved in cellular defense and sulfur metabolism [PMID 11997376]. Another main function of glutathione is to dispose supra-optimal concentrations of heavy metals such as cadmium that might affect enzyme functions and metabolic networks in plants. As a precursor for phytochelatin, the principal metal-binding agent in plants, glutathione is considered a vital component for the detoxification of heavy metals [PMID 16594069] [PMID 11402187].

About the pathway: The biosynthesis of glutathione is universally catalyzed in all organisms by two enzymes, glutamate-cysteine ligase [PMID 7937837] [PMID 15180996] regarded as the rate-limiting step of the pathway [PMID 1112810] and glutathione synthetase [PMID 8612643] [PMID 8914526] [PMID 15302873]. Those two steps comprise the conversion of L- glutamate, L-cysteine, glycine and 2 ATP to glutathione.

The regulation of the plant enzymes is unlike those reported from other eucaryotes. For the glutamate-cysteine ligase a conformational change has been observed as means to modify enzyme activities in response to redox conditions. That differs from mammalian enzymes that regulate activity through a regulatory subunit of the enzyme [PMID 15180996].

Steps:
1. L-cysteine + L-glutamate + ATP => H+ + γ-L-glutamyl-L-cysteine + phosphate + ADP (EC 6.3.2.2; GLUTCYSLIG-RXN)
   enzyme: glutamate-cysteine ligase, encoded by AT4G23100.1; activated by cystamine; inhibited by buthionine sulfoximine, glutathione (noncompetitive); Km L-glutamate 9100 µM, L-cysteine 1600 µM, ATP 2700 µM; located in chloroplast, chloroplast stroma; evidence: experimental, PMID 7937837, 1112810, 15180996, 9807829
2. glycine + γ-L-glutamyl-L-cysteine + ATP => H+ + glutathione + phosphate + ADP (EC 6.3.2.3; GLUTATHIONE-SYN-RXN)
   enzyme: glutathione synthetase, encoded by AT5G27380.1; inhibited by phosphate (noncompetitive), ADP (noncompetitive), glutathione (noncompetitive); Km ATP 57 µM, γ-L-glutamyl-L-cysteine 39 µM, glycine 1510 µM; located in cytosol, chloroplast; evidence: experimental, PMID 8612643, 8914526, 15302873, 8521973

Genes (2): GSH1, GSH2
